Contribution of chemoattractant GPCRs to glioma stem-like cell mediated tumorigenesis, invasion and angiogenesis express various GPCRs
Chemoattractant receptors as pharmacological targets for elimination of glioma stem-like cells. Xiao-hong Yao, et al. Int Immunopharmacol. ;11(12):1961-1966. PMC3224200, Figure 1

The contribution of chemoattractant GPCRs to glioma stem-like cell mediated tumorigenesis, invasion and angiogenesis express various GPCRs. Interaction of GPCRs with agonists produced by tumor and stromal cells elicit signaling cascades that are crucial for GSLC self-renewal, invasion, angiogenesis, recruitment of BMDC and EMT transition. In addition, the GPCRs function in GSLCs is mediated in part by crosstalk with EGFR through a Src kinase pathway.

Candidate Homo sapiens genes, from OCR of the figure and alias matching: CXCR4, EGFR, STAT3
